5-methoxycarbonylmethyl-2-thiouridine-tRNA biosynthesis in Eremothecium gossypii (strain ATCC 10895 / CBS 109.51 / FGSC 9923 / NRRL Y-1056) (Yeast) (Ashbya gossypii)

Class: tRNA modification

Member: Cytoplasmic tRNA 2-thiolation protein 2, gene NCS2 (ACR271C), UniProt Q75BK0
  Location: Cytoplasm
  Function: Plays a central role in 2-thiolation of mcm(5)S(2)U at tRNA wobble positions of tRNA(Lys), tRNA(Glu) and tRNA(Gln). May act by forming a heterodimer with NCS6 that ligates sulfur from thiocarboxylated URM1 onto the uridine of tRNAs at wobble position. Prior mcm(5) tRNA modification by the elongator complex is required for 2-thiolation. May also be involved in protein urmylation.
  Evidence for the pathway: by sequence model
Member: Cytoplasmic tRNA 2-thiolation protein 1, gene NCS6 (AER437C), UniProt Q755T1, EC 2.7.7.-
  Location: Cytoplasm
  Function: Plays a central role in 2-thiolation of mcm(5)S(2)U at tRNA wobble positions of tRNA(Lys), tRNA(Glu) and tRNA(Gln). Directly binds tRNAs and probably acts by catalyzing adenylation of tRNAs, an intermediate required for 2-thiolation. It is unclear whether it acts as a sulfurtransferase that transfers sulfur from thiocarboxylated URM1 onto the uridine of tRNAs at wobble position. Prior mcm(5) tRNA modification by the elongator complex is required for 2-thiolation. May also be involved in protein urmylation.
  Evidence for the pathway: by sequence model
Member: Adenylyltransferase and sulfurtransferase UBA4, gene UBA4 (AER248W), UniProt Q756K6, EC 2.7.7.-, 2.8.1.-
  Cofactors: Zn(2+)
  Location: Cytoplasm, cytosol
  Function: Plays a central role in 2-thiolation of mcm(5)S(2)U at tRNA wobble positions of cytosolic tRNA(Lys), tRNA(Glu) and tRNA(Gln). Acts by mediating the C-terminal thiocarboxylation of sulfur carrier URM1. Its N-terminus first activates URM1 as acyl-adenylate (-COAMP), then the persulfide sulfur on the catalytic cysteine is transferred to URM1 to form thiocarboxylation (-COSH) of its C-terminus. The reaction probably involves hydrogen sulfide that is generated from the persulfide intermediate and that acts as a nucleophile towards URM1. Subsequently, a transient disulfide bond is formed. Does not use thiosulfate as sulfur donor; NFS1 probably acting as a sulfur donor for thiocarboxylation reactions. Prior mcm(5) tRNA modification by the elongator complex is required for 2-thiolation. May also be involved in protein urmylation.
  Evidence for the pathway: by sequence model
Member: Ubiquitin-related modifier 1, gene URM1 (ADL014W), UniProt Q75AD1
  Location: Cytoplasm
  Function: Acts as a sulfur carrier required for 2-thiolation of mcm(5)S(2)U at tRNA wobble positions of cytosolic tRNA(Lys), tRNA(Glu) and tRNA(Gln). Serves as sulfur donor in tRNA 2-thiolation reaction by being thiocarboxylated (-COSH) at its C-terminus by the MOCS3 homolog UBA4. The sulfur is then transferred to tRNA to form 2-thiolation of mcm(5)S(2)U. Prior mcm(5) tRNA modification by the elongator complex is required for 2-thiolation. Also acts as a ubiquitin-like protein (UBL) that is covalently conjugated via an isopeptide bond to lysine residues of target proteins such as AHP1. The thiocarboxylated form serves as substrate for conjugation and oxidative stress specifically induces the formation of UBL-protein conjugates.
  Evidence for the pathway: by sequence model
